Organism: Escherichia coli K-12 MG1655
Source: RegulonDB 14.5
Location: 3547986-3552473, reverse strand
Promoter sequences: the transcription start is the capital letter

Genes in order:
1. malP (b3417): maltodextrin phosphorylase
2. malQ (b3416): 4-α-glucanotransferase

Transcription units:
- malQ, from promoter malQp (sigma24), start -329 from malQ, sequence aaaatatctttatttttggtcataccgtggaacaagtgaaggcaattctggccaaaggctAcgacccggtgaaatggcgga. Weak evidence.
- malP, malQ, from promoter malPp (sigma70), start -37 from malP, sequence tccctgcctaatcccccgcaggatgaggaaggtcaacatcgagcctggcaaactagcgatAacgttgtgttgaaaatctaa; activated by FNR, MalT-maltotriose-ATP. Unrated evidence, PMID 4358043, 2893244, 7830577, 6120934, 7040340, 31964733.

Operon: malPQ
